MNXR137331: Acyl-coenzyme A oxidase

Reaction: trans-2-C161-CoA (MNXM13073) + H2O2 (MNXM732620) = hexadecanoyl-9-ene-CoA (MNXM6289) + O2 (MNXM735438)
Not balanced or not checked.

The same reaction in each source database:
- ModelSEED rxn13070 (Acyl-coenzyme A oxidase; POX1_9): O2 + hexadecanoyl-9-ene-CoA = H2O2 + trans-2-C161-CoA
